Pathway: urea degradation
Organism: Schizosaccharomyces pombe (strain 972 / ATCC 24843) (Fission yeast)

Class: Nitrogen metabolism

Sub-pathway: CO(2) and NH(3) from urea (urease route)
Step 1 of 1: Urease, gene ure1, UniProt O00084, EC 3.5.1.5
  urea + 2 H2O + H(+) = hydrogencarbonate + 2 NH4(+) [RHEA:20557] PMID:8742356
  Cofactors: Ni cation
  Location: Cytoplasm, cytosol
  Evidence for the pathway: curator inference (PMID:8742356)
